LATS1-HTRA2-BIRC4 complex

Organism: Homo sapiens

Subunits:
Serine protease HTRA2, mitochondrial (HTRA2, UniProt O43464), EC 3.4.21.108. Serine protease that shows proteolytic activity against a non-specific substrate beta-casein. Promotes or induces cell death either by direct binding to and inhibition of BIRC proteins (also called inhibitor of apoptosis proteins, IAPs), leading to an increase in caspase activity, or by a BIRC inhibition-independent, caspase-independent and serine protease activity-dependent mechanism. Cleaves THAP5 and promotes its degradation during apoptosis. Isoform 2 seems to be proteolytically inactive.
Serine/threonine-protein kinase LATS1 (LATS1, UniProt O95835), EC 2.7.11.1. Negative regulator of YAP1 in the Hippo signaling pathway that plays a pivotal role in organ size control and tumor suppression by restricting proliferation and promoting apoptosis. The core of this pathway is composed of a kinase cascade wherein MST1/MST2, in complex with its regulatory protein SAV1, phosphorylates and activates LATS1/2 in complex with its regulatory protein MOB1, which in turn phosphorylates and inactivates YAP1 oncoprotein and WWTR1/TAZ. Phosphorylation of YAP1 by LATS1 inhibits its translocation into the nucleus to regulate cellular genes important for cell proliferation, cell death, and cell migration. Acts as a tumor suppressor which plays a critical role in maintenance of ploidy through its actions in both mitotic progression and the G1 tetraploidy checkpoint. Negatively regulates G2/M transition by down-regulating CDK1 kinase activity. Involved in the control of p53 expression. Affects cytokinesis by regulating actin polymerization through negative modulation of LIMK1. May also play a role in endocrine function
E3 ubiquitin-protein ligase XIAP (XIAP, UniProt P98170), EC 6.3.2.-. Multi-functional protein which regulates not only caspases and apoptosis, but also modulates inflammatory signaling and immunity, copper homeostasis, mitogenic kinase signaling, cell proliferation, as well as cell invasion and metastasis. Acts as a direct caspase inhibitor. Directly bind to the active site pocket of CASP3 and CASP7 and obstructs substrate entry. Inactivates CASP9 by keeping it in a monomeric, inactive state. Acts as an E3 ubiquitin-protein ligase regulating NF-kappa-B signaling and the target proteins for its E3 ubiquitin-protein ligase activity include: RIPK1, CASP3, CASP7, CASP8, CASP9, MAP3K2/MEKK2, DIABLO/SMAC, AIFM1, CCS and BIRC5/survivin. Ubiquitinion of CCS leads to enhancement of its chaperone activity toward its physiologic target, SOD1, rather than proteasomal degradation. Ubiquitinion of MAP3K2/MEKK2 and AIFM1 does not lead to proteasomal degradation. Plays a role in copper homeostasis by ubiquitinationg COMMD1 and promoting its proteasomal degradation. Can also function as E3 ubiquitin-protein ligase of the NEDD8 conjugation pathway, targeting effector caspases for neddylation and inactivation. Regulates the BMP signaling pathway and the SMAD and MAP3K7/TAK1 dependent pathways leading to NF-kappa-B and JNK activation. Acts as an important regulator of innate immune signaling via regulation of Nodlike receptors (NLRs). Protects cells from spontaneous formation of the ripoptosome, a large multi-protein complex that has the capability to kill cancer cells in a caspase-dependent and caspase-independent manner. Suppresses ripoptosome formation by ubiquitinating RIPK1 and CASP8. Acts as a positive regulator of Wnt signaling and ubiquitinates TLE1, TLE2, TLE3, TLE4 and AES. Ubiquitination of TLE3 results in inhibition of its interaction with TCF7L2/TCF4 thereby allowing efficient recruitment and binding of the transcriptional coactivator beta-catenin to TCF7L2/TCF4 that is required to initiate a Wnt-specific transcriptional program.